MNXR172778: peptide-N(4)-(N-acetyl-beta-glucosaminyl)asparagine amidase

Reaction: Leu-Asp-Asn-Ser-Arg + GlcNAc5Man3Gal3 + NH4(+) = Leu-Asn(GlcNAc5Man3Gal3)-Asn-Ser-Arg + H2O
Not balanced or not checked.
EC numbers: 3.5.1.52 (peptide-N(4)-(N-acetyl-beta-glucosaminyl)asparagine amidase)

The same reaction in each source database:
- SABIO-RK 14981: H2O + Leu-Asn(GlcNAc5Man3Gal3)-Asn-Ser-Arg = NH3 + Leu-Asp-Asn-Ser-Arg + GlcNAc5Man3Gal3
